One subsystem of OptFlux repository model iHZ565, a genome-scale metabolic model of Sinorhizobium meliloti 1021: 19 reactions and 29 genes.

1. molybdate transport via ABC system, EC 3.6.3.29
   ATP [cytosol] + H2O [cytosol] + MoO4 [extra_organism] => ADP [cytosol] + H+ [cytosol] + MoO4 [cytosol] + Phosphate [cytosol]
   Genes: (SMc03196) and (SMc03197) and (SMc03198)

2. Malate transport via proton symport (2 H)
   2 H+ [extra_organism] + L-Malate [extra_organism] => 2 H+ [cytosol] + L-Malate [cytosol]
   Genes: SM_b20611

3. Nitrogen exchange, diffusion
   nitrogen [extra_organism] <=> nitrogen [cytosol]
   Genes: none (spontaneous)

4. iron (II) transport via ABC system
   ATP [cytosol] + Fe2+ [extra_organism] + H2O [cytosol] => ADP [cytosol] + Fe2+ [cytosol] + H+ [cytosol] + Phosphate [cytosol]
   Genes: SMc02509

5. phosphate transport via ABC system
   ATP [cytosol] + H2O [cytosol] + Phosphate [extra_organism] => ADP [cytosol] + H+ [cytosol] + 2 Phosphate [cytosol]
   Genes: (SMc02146) and ((SMc02144) or (SMc02143)) and (SMc02142)

6. L-glutamate transport via proton symport, reversible
   UDP [extra_organism] + H+ [extra_organism] <=> L-Glutamate [cytosol] + H+ [cytosol]
   Genes: (SMc02118) and (SMc02119) and (SMc02120) and (SMc02121)

7. Cytosolic source for myo-inositol
   myo-Inositol [cytosol] <=> myo-Inositol [extra_organism]
   Genes: (SM_b20072) or (SM_b20712)

8. succinate transport via proton symport (2 H)
   2 H+ [extra_organism] + Succinate [extra_organism] => 2 H+ [cytosol] + Succinate [cytosol]
   Genes: SM_b20611

9. ammonia reversible transport
   Ammonia [extra_organism] <=> Ammonia [cytosol]
   Genes: none (spontaneous)

10. thiamine transport
   ATP [cytosol] + H2O [cytosol] + Thiamine [extra_organism] => ADP [cytosol] + H+ [cytosol] + Phosphate [cytosol] + Thiamine [cytosol]
   Genes: (SMc03869) and (SMc03870) and (SMc03871)

11. [NifS]-SH2 transport
   [NifS]-SH2+ [cytosol] <=> [NifS]-SH2+ [extra_organism]

12. o2 transport (diffusion)
   O2 [extra_organism] <=> O2 [cytosol]
   Genes: none (spontaneous)

13. CO2 transporter via diffusion
   CO2 [extra_organism] <=> CO2 [cytosol]
   Genes: none (spontaneous)

14. [NifS]-SH transport
   [NifS]-SH [cytosol] <=> [NifS]-SH [extra_organism]

15. sulfate transport via ABC system, EC 3.6.3.25
   ATP [cytosol] + H2O [cytosol] + Sulfate [extra_organism] => ADP [cytosol] + H+ [cytosol] + Phosphate [cytosol] + Sulfate [cytosol]
   Genes: ((SM_b21133) or (SMa2069)) and ((SM_b21132) or (SM_b21131)) and ((SM_b21130) or (SMa2067))

16. NAD(P) transhydrogenase, EC 1.6.1.1
   2 H+ [extra_organism] + Nicotinamide adenine dinucleotide - reduced [cytosol] + Nicotinamide adenine dinucleotide phosphate [cytosol] => 2 H+ [cytosol] + Nicotinamide adenine dinucleotide [cytosol] + Nicotinamide adenine dinucleotide phosphate - reduced [cytosol]
   Genes: (SMc00300) or (SMc03950) or ((SMc03939) and (SMc03938))

17. magnesium transport via ABC system, EC 3.6.3.2
   ATP [cytosol] + H2O [cytosol] + Magnesium [extra_organism] => ADP [cytosol] + H+ [cytosol] + Magnesium [cytosol] + Phosphate [cytosol]
   Genes: SMa1155

18. H2O transport via diffusion
   H2O [extra_organism] <=> H2O [cytosol]
   Genes: none (spontaneous)

19. hc transport
   ATP [cytosol] + homocitrate [extra_organism] + H2O [cytosol] <=> ADP [cytosol] + homocitrate [cytosol] + H+ [cytosol] + Phosphate [cytosol]

Subsystem: Transport